Organism: Escherichia coli K-12 MG1655
Source: RegulonDB 14.5
Location: 340165-342507, forward strand
Promoter sequences: the transcription start is the capital letter

Genes in order:
1. yahI (b0323): carbamate kinase-like protein YahI
2. yahJ (b0324): amidohydrolase family protein YahJ

Transcription units:
- yahI, yahJ. Weak evidence.

Operon: yahIJ
